Organism: Homo sapiens

Regulation collected from pathway and interaction resources:
- BMP7 (Bone morphogenetic protein 7) activates [this complex] [CellChatDB, CellPhoneDB, DLRP, HPMR, ICELLNET, KEGG-MEDICUS; PMID 26893264, 12667445, 26047946, 27252362, 7790373, 9748228, 27481709]
- BMP6 (Bone morphogenetic protein 6) activates [this complex] [CellChatDB, CellPhoneDB, DLRP, ICELLNET, KEGG-MEDICUS; PMID 26893264, 10504300, 26047946, 27252362, 27481709]
- GDF5 (Growth/differentiation factor 5) activates [this complex] [CellChatDB, CellPhoneDB, ICELLNET, KEGG-MEDICUS; PMID 26893264, 27252362, 8702914, 27481709]
- GDF7 (Growth/differentiation factor 7) activates [this complex] [CellChatDB, CellPhoneDB, HPMR, ICELLNET, KEGG-MEDICUS; PMID 26893264, 16049014, 27252362, 27481709]
- BMP2 (Bone morphogenetic protein 2) activates [this complex] [CellChatDB, CellPhoneDB, DLRP, ICELLNET, KEGG-MEDICUS; PMID 26893264, 27252362, 18436533]
- BMP4 (Bone morphogenetic protein 4) activates [this complex] [CellChatDB, CellPhoneDB, DLRP, ICELLNET, KEGG-MEDICUS; PMID 26893264, 27252362, 18436533]
- BMP5 (Bone morphogenetic protein 5) activates [this complex] [CellChatDB, CellPhoneDB, DLRP, ICELLNET, KEGG-MEDICUS; PMID 26893264, 27252362, 27481709]
- BMP8A (Bone morphogenetic protein 8A) activates [this complex] [CellChatDB, CellPhoneDB, ICELLNET, KEGG-MEDICUS; PMID 26893264, 28465413, 27481709]
- BMP8B (Bone morphogenetic protein 8B) activates [this complex] [CellChatDB, DLRP, ICELLNET, KEGG-MEDICUS; PMID 26893264, 27252362, 27481709]
- GDF6 (Growth/differentiation factor 6) activates [this complex] [CellChatDB, CellPhoneDB, ICELLNET, KEGG-MEDICUS; PMID 26893264, 27252362, 27481709]
- Signalling regulators without a cited paper, each inhibits [this complex]: BAMBI [CellChatDB-cofactors]

Intercellular roles and location: cell surface, extracellular, plasma membrane, plasma membrane transmembrane, receptor, transmembrane

Target: ACVR2A+BMPR1B
Identifier: complex of O00238_P27037